Regulator: HIF-1 complex
Type: complex
Organism: Homo sapiens
Identifier: SIGNOR-C418
Members: ARNT, HIF1A

Targets:
- HIF-1 complex (complex) increases the expression of BNIP3 by transcriptional regulation. PMID 27692180
- HIF-1 complex (complex) increases the expression of BNIP3L by transcriptional regulation. PMID 27692180
- HIF-1 complex (complex) increases the expression of HK1 by transcriptional regulation. PMID 27692180
- HIF-1 complex (complex) increases the expression of HK2 by transcriptional regulation. PMID 27692180
- HIF-1 complex (complex) increases the expression of Hexokinase (protein family) by transcriptional regulation. PMID 27692180
- HIF-1 complex (complex) up-regulates the quantity of Hexokinase (protein family) by transcriptional regulation. PMID 17785433
- HIF-1 complex (complex) increases the expression of LDHA by transcriptional regulation. PMID 27692180
- HIF-1 complex (complex) up-regulates the quantity of LDHA by transcriptional regulation. PMID 7673128
- HIF-1 complex (complex) up-regulates the quantity of LDHB by transcriptional regulation. PMID 7673128
- HIF-1 complex (complex) up-regulates the quantity of PDK1 by transcriptional regulation. PMID 16517405
- HIF-1 complex (complex) increases the expression of PDK1 by transcriptional regulation. PMID 16517405
- HIF-1 complex (complex) increases the expression of PFKFB3 by transcriptional regulation. PMID 11744734
- HIF-1 complex (complex) increases the expression of SLC2A1 by transcriptional regulation. PMID 27692180
- HIF-1 complex (complex) up-regulates the quantity of SLC2A1 by transcriptional regulation. PMID 11120745
- HIF-1 complex (complex) increases the expression of SLC2A3 by transcriptional regulation. PMID 27692180
- HIF-1 complex (complex) represses the expression of BID by transcriptional regulation. PMID 27692180